Organism: Mus musculus
Source: TRRUST v2
Content: regulatory links found by sentence-based text mining and checked by hand

Repressed targets (1):
- Per2 (period circadian clock 2): PMID 19129230

Transcription factor: Mybbp1a (MYB binding protein (P160) 1a)
